HrcA regulon
Silicibacter TM1040, RegPrecise 3

Biological process: Heat shock response
Effector: Heat shock
Regulator family: HrcA
Regulator locus tag: TM1040_2873
Regulog: HrcA - Rhodobacterales
Regulator type: Transcription factor
Regulation mode: repressor
Size: 2 genes in 1 operons
Method: comparative genomics reconstruction; positions are relative to the first gene's start codon

Regulated operons:
- groS-groL. Site: TTAGCACTCGACTGAGGTGAGTGCTAA at -94 (score 7.5). Genes: groS (TM1040_0596): Heat shock protein 60 family co-chaperone GroES; groL (TM1040_0597): Heat shock protein 60 family chaperone GroEL.
